MNXR100168: Chondroitin glucuronyltransferase II, Golgi apparatus

Reaction: Chondroitin sulfate D (GlcNAc6S-GlcA2S) precursor 2 (MNXM10947) + UDP-alpha-D-glucuronate (MNXM1104890) = Chondroitin sulfate D (GlcNAc6S-GlcA2S), precursor 3 (MNXM10951) + UDP (MNXM1102128)
Not balanced or not checked.
Compounds:
- Chondroitin sulfate D (GlcNAc6S-GlcA2S) precursor 2 (MNXM10947; biggM:cs_d_pre2)
- UDP-alpha-D-glucuronate (MNXM1104890; chebi:58052), C15H19N2O18P2, charge -3, SMILES O=C1C=CN([C@@H]2O[C@H](COP(=O)([O-])OP(=O)([O-])O[C@H]3O[C@H](C(=O)[O-])[C@@H](O)[C@H](O)[C@H]3O)[C@@H](O)[C@H]2O)C(=O)N1
- Chondroitin sulfate D (GlcNAc6S-GlcA2S), precursor 3 (MNXM10951; biggM:cs_d_pre3)
- UDP (MNXM1102128; chebi:58223), C9H11N2O12P2, charge -3, SMILES O=C1C=CN([C@@H]2O[C@H](COP(=O)([O-])OP(=O)([O-])[O-])[C@@H](O)[C@H]2O)C(=O)N1

The same reaction in each source database:
- BiGG GLCAT4g (Chondroitin glucuronyltransferase II, Golgi apparatus): H+ + Chondroitin sulfate D (GlcNAc6S-GlcA2S), precursor 3 + UDP C9H11N2O12P2 = Chondroitin sulfate D (GlcNAc6S-GlcA2S) precursor 2 + UDP-D-glucuronate
